RNF185 (Homo sapiens): relations recorded in Comparative Toxicogenomics Database
Pathway Commons computed the links between genes from records about chemicals. Many just mean that two genes share a chemical or a treatment in the cited papers.

RNF185 has its expression controlled by INS [PMID 28628672].
RNF185 is affected by 17beta-estradiol [PMID 22574217]; 3-isobutyl-1-methyl-7H-xanthine [PMID 28628672]; CGP 52608 [PMID 28238834]; FR900359 [PMID 37730182]; Lactic Acid [PMID 30851411]; acrylamide [PMID 32763439]; bisphenol A [PMID 28628672]; calcitriol [PMID 16002434]; cisplatin [PMID 27392435]; copper(II) oxide [PMID 22077320]; dexamethasone [PMID 28628672]; doxorubicin [PMID 29803840]; indometacin [PMID 28628672]; methyl methanesulfonate [PMID 23649840]; sunitinib [PMID 31533062]; valproic acid [PMID 19101580, 21427059].
RNF185 is in a complex with RORA.